Pathway figure: Implications the Role of miR-155 in the Pathogenesis of Autoimmune Diseases
Paper: Implications the Role of miR-155 in the Pathogenesis of Autoimmune Diseases. Salar Pashangzadeh, et al. Front Immunol. 2021;12:669382. PMC8137895, F1
Text mining of the figure suggests these Homo sapiens genes: RAN, AGO2, DROSHA, DGCR8

Caption: The microRNA processing pathway. It is postulated that the miRNA processing pathway is linear and universal to all mammalian miRNAs. This process includes the production of the primary miRNA transcript (pri-miRNA) by RNA polymerase II or III and cleavage of the pri-miRNA by the microprocessor complex Drosha–DGCR8 (Pasha) in the nucleus (A). The resulting precursor hairpin, the pre-miRNA, is exported from the nucleus by Exportin-5–Ran-GTP. In the cytoplasm, the RNase Dicer in complex along with RNA-binding cofactor of Dicer complexes known as transactivation response element RNA-binding protein (TRBP) cleaves the pre-miRNA hairpin to its mature length (B). The mature miRNA’s functional strand is loaded together with Argonaute (Ago2) proteins into the RNA-induced silencing complex (RISC), where it guides RISC to silence target mRNAs through mRNA cleavage, translational repression, or deadenylation, whereas the passenger strand is degraded (C).
